Candidate Homo sapiens genes, from OCR of the figure and alias matching: SRF, PTEN, GSK3B

Caption: Proposed model of miR-486 regulation and function in muscle cells. miR-486 transcription is activated by MyoD and MRTF-A. miR-486 directly represses the translation of PTEN and Foxo1a, two crucial negative regulators of PI3K/Akt signaling, resulting in the phosphorylation of Akt and the activation of the pathway. Activated Akt results in the phosphorylation of GSK3β and the inhibition of Foxo1a activity.
Paper: Regulation of PI3-kinase/Akt signaling by muscle-enriched microRNA-486. Eric M. Small, et al. Proc Natl Acad Sci U S A. 2010 Mar 2;107(9):4218-4223. PMC2840099, F7
Pathway figure: Proposed model of miR-486 regulation and function in muscle cells
